Reaction: S-Adenosyl-L-methionine + dTDP-4-oxo-2,6-dideoxy-L-mannose <-> H+ + S-Adenosyl-L-homocysteine + dTDP-3-methyl-4-oxo-2,6-dideoxy-L-glucose (SABIO-RK)
Pathways: Polyketide sugar unit biosynthesis
KEGG Reaction: R06435